XDH (xanthine dehydrogenase)
Homo sapiens, CollecTRI2

Regulator class: other regulator or complex
Content: signed links from curated resources and from text mining of abstracts (ExTRI2); counts in brackets are statements of an increase or a decrease

Repressed targets (1):
- BCL2 (BCL2 apoptosis regulator): GOA; PMID 18386220
